Cyth2 (MGI:MGI:1334255)
GO-CAM causal activity model. Organism: Mus musculus.

Annotated activities:
- Cyth2 acts causally upstream of or within regulation of cell adhesion [sequence orthology: GO_REF:0000008]
Other statements:
- Cyth2 (located in cytoplasm) [sequence orthology: GO_REF:0000008]
- Cyth2 (located in plasma membrane) [sequence orthology: GO_REF:0000008]